A human signalling or metabolic network element (an asterisk marks a variant)

## Definition
US6 -| TAP1/2

## Steps
1) US6 inhibits TAP1/2 (TAP1, TAP2).

## Perturbants
K22785 (US6)  US6; HCMV membrane glycoprotein US6

## Genes
TAP1; transporter 1, ATP binding cassette subfamily B member (GeneID 6890)
TAP2; transporter 2, ATP binding cassette subfamily B member (GeneID 6891)

Name of this network: HCMV US6 to antigen processing and presentation by MHC class I molecules
KEGG network element N00417, Homo sapiens
Type: Pathogen

## Network maps
Human cytomegalovirus (HCMV) (nt06167)

## Pathways
Human cytomegalovirus infection (hsa05163)

## Diseases
Cytomegalovirus infection (H00368)

## References
Noriega V et al. Diverse immune evasion strategies by human cytomegalovirus. Immunol Res 54:140-51 (2012) doi:10.1007/s12026-012-8304-8
Loureiro J and Ploegh HL. Antigen presentation and the ubiquitin-proteasome system in host-pathogen interactions. Adv Immunol 92:225-305 (2006) doi:10.1016/S0065-2776(06)92006-9
Horst D et al. Viral evasion of T cell immunity: ancient mechanisms offering new applications. Curr Opin Immunol 23:96-103 (2011) doi:10.1016/j.coi.2010.11.005
Fortunato EA et al. Exploitation of cellular signaling and regulatory pathways by human cytomegalovirus. Trends Microbiol 8:111-9 (2000) doi:10.1016/S0966-842X(00)01699-1
Loch S and Tampe R. Viral evasion of the MHC class I antigen-processing machinery. Pflugers Arch 451:409-17 (2005) doi:10.1007/s00424-005-1420-8
